IMP biosynthesis via de novo pathway in Rhodococcus jostii (strain RHA1)

Class: Purine metabolism

Sub-pathway: 5-amino-1-(5-phospho-D-ribosyl)imidazole-4-carboxamide from 5-amino-1-(5-phospho-D-ribosyl)imidazole-4-carboxylate
Step 1 of 2: Phosphoribosylaminoimidazole-succinocarboxamide synthase, gene purC (RHA1_ro04817), UniProt Q0S784, EC 6.3.2.6
  5-amino-1-(5-phospho-D-ribosyl)imidazole-4-carboxylate + L-aspartate + ATP = (2S)-2-[5-amino-1-(5-phospho-beta-D-ribosyl)imidazole-4-carboxamido]succinate + ADP + phosphate + 2 H(+) [RHEA:22628]
  Evidence for the pathway: by sequence model

Sub-pathway: N(2)-formyl-N(1)-(5-phospho-D-ribosyl)glycinamide from N(1)-(5-phospho-D-ribosyl)glycinamide (formate route)
Step 1 of 1: Formate-dependent phosphoribosylglycinamide formyltransferase, gene purT (RHA1_ro02245), UniProt Q0SEI4, EC 6.3.1.21
  N(1)-(5-phospho-beta-D-ribosyl)glycinamide + formate + ATP => N(2)-formyl-N(1)-(5-phospho-beta-D-ribosyl)glycinamide + ADP + phosphate + H(+) [RHEA:24829]
  Function: Involved in the de novo purine biosynthesis. Catalyzes the transfer of formate to 5-phospho-ribosyl-glycinamide (GAR), producing 5-phospho-ribosyl-N-formylglycinamide (FGAR). Formate is provided by PurU via hydrolysis of 10-formyl-tetrahydrofolate.
  Evidence for the pathway: by sequence model

Sub-pathway: 5-amino-1-(5-phospho-D-ribosyl)imidazole from N(2)-formyl-N(1)-(5-phospho-D-ribosyl)glycinamide
Step 1 of 2: Phosphoribosylformylglycinamidine synthase subunit PurL, gene purL (RHA1_ro04835), UniProt Q0S766, EC 6.3.5.3
  N(2)-formyl-N(1)-(5-phospho-beta-D-ribosyl)glycinamide + L-glutamine + ATP + H2O = 2-formamido-N(1)-(5-O-phospho-beta-D-ribosyl)acetamidine + L-glutamate + ADP + phosphate + H(+) [RHEA:17129]
  Location: Cytoplasm
  Function: Part of the phosphoribosylformylglycinamidine synthase complex involved in the purines biosynthetic pathway. Catalyzes the ATP-dependent conversion of formylglycinamide ribonucleotide (FGAR) and glutamine to yield formylglycinamidine ribonucleotide (FGAM) and glutamate. The FGAM synthase complex is composed of three subunits. PurQ produces an ammonia molecule by converting glutamine to glutamate. PurL transfers the ammonia molecule to FGAR to form FGAM in an ATP-dependent manner. PurS interacts with PurQ and PurL and is thought to assist in the transfer of the ammonia molecule from PurQ to PurL.
  Evidence for the pathway: by sequence model
Step 1 of 2: Phosphoribosylformylglycinamidine synthase subunit PurQ, gene purQ (RHA1_ro04827), UniProt Q0S774, EC 6.3.5.3, 3.5.1.2
  N(2)-formyl-N(1)-(5-phospho-beta-D-ribosyl)glycinamide + L-glutamine + ATP + H2O = 2-formamido-N(1)-(5-O-phospho-beta-D-ribosyl)acetamidine + L-glutamate + ADP + phosphate + H(+) [RHEA:17129]
  L-glutamine + H2O = L-glutamate + NH4(+) [RHEA:15889]
  Location: Cytoplasm
  Evidence for the pathway: by sequence model
